Pathway figure: Biochemical adaptations of mammalian hibernation and naturally induced reversible insulin resistance
Paper: Biochemical adaptations of mammalian hibernation: exploring squirrels as a perspective model for naturally induced reversible insulin resistance. C-W. Wu, et al. Braz J Med Biol Res. 2013 Jan;46(1):1-13. PMC3854349, F1
Automatic matches of the figure's words to Homo sapiens gene names (unchecked): IRS1, PDK1, PDK4

Caption: . Insulin-signaling pathway. Interactions between insulin molecules and the insulin receptor initiate a signal transduction cascade via the activation of PI3-K. The downstream cascade stimulates the activation of Akt, which facilitates the translocation of GLUT-4 transporter towards the plasma membrane, where active glucose transport takes place. The transcription factor MEF-2 interacts with the GLUT4 enhancer regions to promote the transcription of GLUT4, and upregulate GLUT-4 expression. A, Functional glucose transport system, where transported glucose is either stored via glycogenesis, or broken down via glycolysis. B, T2DM glucose transport system, where insulin resistance inhibits the activation of PI3-K, and disrupts the signal transduction pathway that facilitates the translocation of GLUT-4 transporter. Accumulation of glucose molecules leads to the onset of hyperglycemia. C, Hibernation glucose transport system. Reversible suppression of carbohydrate-based metabolism during hibernation results in the deliberate downregulation of the Akt signal transduction pathway. However, enhanced MEF-2 activity coupled with upregulated GLUT4 expression during late hibernation suggests the possibility of alternative metabolic pathways that regulate the GLUT-4 transport system.
